Source: MiMeDB, the Microbial Metabolites Database

Reactions (main precursor => main product)
PE(18:1(11Z)/12:0) => Dodecanoic acid; enzyme: Lipid droplet phospholipase 1; found in 1 microbe; source RHEA
PE(19:1(12Z)/10:0) => Capric acid; enzyme: Lipid droplet phospholipase 1; found in 1 microbe; source RHEA
PE(19:1(12Z)/12:0) => Dodecanoic acid; enzyme: Lipid droplet phospholipase 1; found in 1 microbe; source RHEA
PE(19:0cycw8c/10:0) => Capric acid; enzyme: Lipid droplet phospholipase 1; found in 1 microbe; source RHEA
PE(19:0cycw8c/12:0) => Dodecanoic acid; enzyme: Lipid droplet phospholipase 1; found in 1 microbe; source RHEA
PE(17:0cycw7c/17:0cycw7c) => 8‐(2‐Hexylcyclopropyl)octanoic acid; enzyme: Lipid droplet phospholipase 1; found in 1 microbe; source RHEA
PE(19:0cycw8c/17:0cycw7c) => 8‐(2‐Hexylcyclopropyl)octanoic acid; enzyme: Lipid droplet phospholipase 1; found in 1 microbe, among them Saccharomyces cerevisiae; source RHEA
PE(10:0(3-OH)/10:0) => Capric acid; enzyme: Lipid droplet phospholipase 1; found in 1 microbe; source RHEA
PE(10:0(3-OH)/10:0(3-OH)) => (R)-3-Hydroxydecanoic acid; enzyme: Lipid droplet phospholipase 1; found in 1 microbe; source RHEA
PE(10:0(3-OH)/12:0) => Dodecanoic acid; enzyme: Lipid droplet phospholipase 1; found in 1 microbe; source RHEA
PE(10:0(3-OH)/12:0(3-OH)) => 3-Hydroxydodecanoic acid; enzyme: Lipid droplet phospholipase 1; found in 1 microbe; source RHEA
PE(10:0(3-OH)/14:0) => LysoPE(10:0(3-OH)/0:0); enzyme: Lipid droplet phospholipase 1; found in 1 microbe; source RHEA
PE(10:0(3-OH)/14:0(3-OH)) => (R)-3-Hydroxy-tetradecanoic acid; enzyme: Lipid droplet phospholipase 1; found in 1 microbe, among them Saccharomyces cerevisiae; source RHEA
PE(10:0(3-OH)/15:0) => LysoPE(10:0(3-OH)/0:0); enzyme: Lipid droplet phospholipase 1; found in 1 microbe; source RHEA
PE(10:0(3-OH)/15:0cyclo) => 8‐(2‐Butylcyclopropyl)octanoic acid; enzyme: Lipid droplet phospholipase 1; found in 1 microbe; source RHEA
PE(10:0(3-OH)/16:0) => LysoPE(10:0(3-OH)/0:0); enzyme: Lipid droplet phospholipase 1; found in 1 microbe; source RHEA
PE(10:0(3-OH)/16:1(9Z)) => (9Z)-hexadecenoic acid; enzyme: Lipid droplet phospholipase 1; found in 1 microbe, among them Saccharomyces cerevisiae; source RHEA
PE(10:0(3-OH)/17:0cycw7c) => 8‐(2‐Hexylcyclopropyl)octanoic acid; enzyme: Lipid droplet phospholipase 1; found in 1 microbe, among them Saccharomyces cerevisiae; source RHEA
PE(10:0(3-OH)/18:1(9Z)) => (9Z)-octadecenoic acid; enzyme: Lipid droplet phospholipase 1; found in 1 microbe; source RHEA
PE(10:0(3-OH)/19:0cycv8c) => 10‐(2‐Hexylcyclopropyl)decanoic acid; enzyme: Lipid droplet phospholipase 1; found in 1 microbe; source RHEA
PE(10:0(3-OH)/19:iso) => 17-Methylstearate; enzyme: Lipid droplet phospholipase 1; found in 1 microbe; source RHEA
PE(10:0/10:0(3-OH)) => (R)-3-Hydroxydecanoic acid; enzyme: Lipid droplet phospholipase 1; found in 1 microbe; source RHEA
PE(10:0/12:0(3-OH)) => 3-Hydroxydodecanoic acid; enzyme: Lipid droplet phospholipase 1; found in 1 microbe; source RHEA
PE(10:0/14:0(3-OH)) => (R)-3-Hydroxy-tetradecanoic acid; enzyme: Lipid droplet phospholipase 1; found in 1 microbe; source RHEA
PE(10:0/19:iso) => 17-Methylstearate; enzyme: Lipid droplet phospholipase 1; found in 1 microbe, among them Saccharomyces cerevisiae; source RHEA
PE(12:0(3-OH)/10:0) => Capric acid; enzyme: Lipid droplet phospholipase 1; found in 1 microbe; source RHEA
PE(12:0(3-OH)/10:0(3-OH)) => (R)-3-Hydroxydecanoic acid; enzyme: Lipid droplet phospholipase 1; found in 1 microbe; source RHEA
PE(12:0(3-OH)/12:0) => Dodecanoic acid; enzyme: Lipid droplet phospholipase 1; found in 1 microbe; source RHEA
PE(12:0(3-OH)/12:0(3-OH)) => 3-Hydroxydodecanoic acid; enzyme: Lipid droplet phospholipase 1; found in 1 microbe, among them Saccharomyces cerevisiae; source RHEA
PE(12:0(3-OH)/14:0) => LysoPE(12:0(3-OH)/0:0); enzyme: Lipid droplet phospholipase 1; found in 1 microbe, among them Saccharomyces cerevisiae; source RHEA
PE(12:0(3-OH)/14:0(3-OH)) => (R)-3-Hydroxy-tetradecanoic acid; enzyme: Lipid droplet phospholipase 1; found in 1 microbe, among them Saccharomyces cerevisiae; source RHEA
PE(12:0(3-OH)/15:0) => LysoPE(12:0(3-OH)/0:0); enzyme: Lipid droplet phospholipase 1; found in 1 microbe; source RHEA
PE(12:0(3-OH)/15:0cyclo) => 8‐(2‐Butylcyclopropyl)octanoic acid; enzyme: Lipid droplet phospholipase 1; found in 1 microbe, among them Saccharomyces cerevisiae; source RHEA
PE(12:0(3-OH)/16:0) => LysoPE(12:0(3-OH)/0:0); enzyme: Lipid droplet phospholipase 1; found in 1 microbe; source RHEA
PE(12:0(3-OH)/16:1(9Z)) => (9Z)-hexadecenoic acid; enzyme: Lipid droplet phospholipase 1; found in 1 microbe, among them Saccharomyces cerevisiae; source RHEA
PE(12:0(3-OH)/17:0cycw7c) => 8‐(2‐Hexylcyclopropyl)octanoic acid; enzyme: Lipid droplet phospholipase 1; found in 1 microbe; source RHEA
PE(12:0(3-OH)/18:1(9Z)) => (9Z)-octadecenoic acid; enzyme: Lipid droplet phospholipase 1; found in 1 microbe; source RHEA
PE(12:0(3-OH)/19:0cycv8c) => 10‐(2‐Hexylcyclopropyl)decanoic acid; enzyme: Lipid droplet phospholipase 1; found in 1 microbe; source RHEA
PE(12:0(3-OH)/19:iso) => 17-Methylstearate; enzyme: Lipid droplet phospholipase 1; found in 1 microbe; source RHEA
PE(12:0/10:0(3-OH)) => (R)-3-Hydroxydecanoic acid; enzyme: Lipid droplet phospholipase 1; found in 1 microbe; source RHEA
PE(12:0/12:0(3-OH)) => 3-Hydroxydodecanoic acid; enzyme: Lipid droplet phospholipase 1; found in 1 microbe, among them Saccharomyces cerevisiae; source RHEA
PE(12:0/14:0(3-OH)) => (R)-3-Hydroxy-tetradecanoic acid; enzyme: Lipid droplet phospholipase 1; found in 1 microbe, among them Saccharomyces cerevisiae; source RHEA
PE(12:0/19:iso) => 17-Methylstearate; enzyme: Lipid droplet phospholipase 1; found in 1 microbe; source RHEA
PE(14:0(3-OH)/10:0) => Capric acid; enzyme: Lipid droplet phospholipase 1; found in 1 microbe; source RHEA
PE(14:0(3-OH)/10:0(3-OH)) => (R)-3-Hydroxydecanoic acid; enzyme: Lipid droplet phospholipase 1; found in 1 microbe; source RHEA
PE(14:0(3-OH)/12:0) => Dodecanoic acid; enzyme: Lipid droplet phospholipase 1; found in 1 microbe; source RHEA
PE(14:0(3-OH)/12:0(3-OH)) => 3-Hydroxydodecanoic acid; enzyme: Lipid droplet phospholipase 1; found in 1 microbe; source RHEA
PE(14:0(3-OH)/14:0) => LysoPE(14:0(3-OH)/0:0); enzyme: Lipid droplet phospholipase 1; found in 1 microbe, among them Saccharomyces cerevisiae; source RHEA
PE(14:0(3-OH)/14:0(3-OH)) => (R)-3-Hydroxy-tetradecanoic acid; enzyme: Lipid droplet phospholipase 1; found in 1 microbe; source RHEA
PE(14:0(3-OH)/15:0) => LysoPE(14:0(3-OH)/0:0); enzyme: Lipid droplet phospholipase 1; found in 1 microbe; source RHEA
PE(14:0(3-OH)/15:0cyclo) => 8‐(2‐Butylcyclopropyl)octanoic acid; enzyme: Lipid droplet phospholipase 1; found in 1 microbe; source RHEA
PE(14:0(3-OH)/16:0) => LysoPE(14:0(3-OH)/0:0); enzyme: Lipid droplet phospholipase 1; found in 1 microbe; source RHEA
PE(14:0(3-OH)/16:1(9Z)) => (9Z)-hexadecenoic acid; enzyme: Lipid droplet phospholipase 1; found in 1 microbe; source RHEA
PE(14:0(3-OH)/17:0cycw7c) => 8‐(2‐Hexylcyclopropyl)octanoic acid; enzyme: Lipid droplet phospholipase 1; found in 1 microbe, among them Saccharomyces cerevisiae; source RHEA
PE(14:0(3-OH)/18:1(9Z)) => (9Z)-octadecenoic acid; enzyme: Lipid droplet phospholipase 1; found in 1 microbe; source RHEA
PE(14:0(3-OH)/19:0cycv8c) => 10‐(2‐Hexylcyclopropyl)decanoic acid; enzyme: Lipid droplet phospholipase 1; found in 1 microbe; source RHEA
PE(14:0(3-OH)/19:iso) => 17-Methylstearate; enzyme: Lipid droplet phospholipase 1; found in 1 microbe, among them Saccharomyces cerevisiae; source RHEA
PE(14:0/10:0(3-OH)) => (R)-3-Hydroxydecanoic acid; enzyme: Lipid droplet phospholipase 1; found in 1 microbe; source RHEA
PE(14:0/12:0(3-OH)) => 3-Hydroxydodecanoic acid; enzyme: Lipid droplet phospholipase 1; found in 1 microbe; source RHEA
PE(14:0/14:0(3-OH)) => (R)-3-Hydroxy-tetradecanoic acid; enzyme: Lipid droplet phospholipase 1; found in 1 microbe, among them Saccharomyces cerevisiae; source RHEA
PE(14:0/19:iso) => 17-Methylstearate; enzyme: Lipid droplet phospholipase 1; found in 1 microbe; source RHEA
PE(15:0/10:0(3-OH)) => (R)-3-Hydroxydecanoic acid; enzyme: Lipid droplet phospholipase 1; found in 1 microbe; source RHEA
PE(15:0/12:0(3-OH)) => 3-Hydroxydodecanoic acid; enzyme: Lipid droplet phospholipase 1; found in 1 microbe; source RHEA
PE(15:0/14:0(3-OH)) => (R)-3-Hydroxy-tetradecanoic acid; enzyme: Lipid droplet phospholipase 1; found in 1 microbe; source RHEA
PE(15:0/19:iso) => 17-Methylstearate; enzyme: Lipid droplet phospholipase 1; found in 1 microbe; source RHEA
PE(15:0cyclo/10:0(3-OH)) => (R)-3-Hydroxydecanoic acid; enzyme: Lipid droplet phospholipase 1; found in 1 microbe; source RHEA
PE(15:0cyclo/12:0(3-OH)) => 3-Hydroxydodecanoic acid; enzyme: Lipid droplet phospholipase 1; found in 1 microbe, among them Saccharomyces cerevisiae; source RHEA
PE(15:0cyclo/14:0(3-OH)) => (R)-3-Hydroxy-tetradecanoic acid; enzyme: Lipid droplet phospholipase 1; found in 1 microbe, among them Saccharomyces cerevisiae; source RHEA
PE(15:0cyclo/19:iso) => 17-Methylstearate; enzyme: Lipid droplet phospholipase 1; found in 1 microbe; source RHEA
PE(16:0/10:0(3-OH)) => (R)-3-Hydroxydecanoic acid; enzyme: Lipid droplet phospholipase 1; found in 1 microbe; source RHEA
PE(16:0/12:0(3-OH)) => 3-Hydroxydodecanoic acid; enzyme: Lipid droplet phospholipase 1; found in 1 microbe; source RHEA
PE(16:0/14:0(3-OH)) => (R)-3-Hydroxy-tetradecanoic acid; enzyme: Lipid droplet phospholipase 1; found in 1 microbe; source RHEA
PE(16:0/19:iso) => 17-Methylstearate; enzyme: Lipid droplet phospholipase 1; found in 1 microbe; source RHEA
PE(16:1(9Z)/10:0(3-OH)) => (R)-3-Hydroxydecanoic acid; enzyme: Lipid droplet phospholipase 1; found in 1 microbe; source RHEA
PE(16:1(9Z)/12:0(3-OH)) => 3-Hydroxydodecanoic acid; enzyme: Lipid droplet phospholipase 1; found in 1 microbe; source RHEA
PE(16:1(9Z)/14:0(3-OH)) => (R)-3-Hydroxy-tetradecanoic acid; enzyme: Lipid droplet phospholipase 1; found in 1 microbe; source RHEA
PE(16:1(9Z)/19:iso) => 17-Methylstearate; enzyme: Lipid droplet phospholipase 1; found in 1 microbe; source RHEA
PE(17:0cycw7c/10:0(3-OH)) => (R)-3-Hydroxydecanoic acid; enzyme: Lipid droplet phospholipase 1; found in 1 microbe; source RHEA
PE(17:0cycw7c/12:0(3-OH)) => 3-Hydroxydodecanoic acid; enzyme: Lipid droplet phospholipase 1; found in 1 microbe, among them Saccharomyces cerevisiae; source RHEA
PE(17:0cycw7c/14:0(3-OH)) => (R)-3-Hydroxy-tetradecanoic acid; enzyme: Lipid droplet phospholipase 1; found in 1 microbe; source RHEA

Reaction type: Hydrolysis